MNXR167970: reaction in the MetaNetX namespace

Reaction: 7R-hydroxy-5S,6S-epoxy-(8Z,11Z,14Z)-eicosatrienoate = (5S)-hydroperoxy-(6E,8Z,11Z,14Z)-eicosatetraenoate
Mass and charge balanced.
Compounds:
- 7R-hydroxy-5S,6S-epoxy-(8Z,11Z,14Z)-eicosatrienoate (MNXM151582; chebi:77919), C20H31O4, charge -1, SMILES CCCCC/C=C\C/C=C\C/C=C\[C@H](O)[C@H]1O[C@H]1CCCC(=O)[O-]
- (5S)-hydroperoxy-(6E,8Z,11Z,14Z)-eicosatetraenoate (MNXM730648; chebi:57450), C20H31O4, charge -1, SMILES CCCCC/C=C\C/C=C\C/C=C\C=C\[C@H](CCCC(=O)[O-])OO

The same reaction in each source database:
- Rhea 41251: (5S)-hydroperoxy-(6E,8Z,11Z,14Z)-eicosatetraenoate = 7R-hydroxy-5S,6S-epoxy-(8Z,11Z,14Z)-eicosatrienoate
